Type: small molecule
Organism: Homo sapiens

Targets:
1. [this small molecule] up-regulates the quantity of butyryl-CoA(4-) (small molecule) as its precursor. PMID 29551309

Regulator: 3-oxohexanoyl-CoA
Identifier: CHEBI:27648